Tris(2-chloroethyl)phosphate
KEGG compound C14445

Properties:
* Formula: C6H12Cl3O4P
* Exact mass: 283.9539
* Mol weight: 285.49

Cross-references:
* CAS: 115-96-8
* PubChem: 17395445
* ChEBI: 35037
* NIKKAJI: J4.095I
